Organism: Homo sapiens

Regulation collected from pathway and interaction resources:
CREB1 (Cyclic AMP-responsive element-binding protein 1) activates [this gene product] [SPIKE; PMID 20864035]
UNC5B (Netrin receptor UNC5B) activates [this gene product] [SPIKE; PMID 15729359]
Signalling regulators without a cited paper, each activates [this gene product]: PDCD1, SPATA2 [KEGG]
Binding partners, no direction known: PPP2CA [HINT, Lit-BM-17, Wang; PMID 10629059, 18782753, 23752926, 27880917, 35271311]; PPP2R1A [HINT, HPRD, MPPI, SPIKE; PMID 10629059, 12370081, 18782753, 23752926, 26496610, 28330616, 33961781, 16189514]

Intercellular roles and location: intracellular

Target: PPP2R3B
Identifier: Q9Y5P8
Protein name: Serine/threonine-protein phosphatase 2A regulatory subunit B'' subunit beta